MNXR117016: N-acetylgalactosamine-6-sulfatase

Reaction: H(+) (MNXM1) + sulfate (MNXM58) + [keratan]-galactose (MNXM732044) = [keratan]-galactose 6'-sulfate (MNXM732042) + H2O (WATER)
Mass and charge balanced.
Compounds:
- H(+) (MNXM1; mnx:PROTON), H, charge 1, SMILES [H+]
- sulfate (MNXM58; chebi:16189), O4S, charge -2, SMILES O=S(=O)([O-])[O-]
- [keratan]-galactose (MNXM732044; metacycM:Keratan-galactose), C6H10O6*2, charge 0, SMILES [*]O[C@@H]1O[C@H](CO)[C@H](O)[C@H](O[*])[C@H]1O
- [keratan]-galactose 6'-sulfate (MNXM732042; metacycM:Keratan-Gal-6S), C6H9O9S*2, charge -1, SMILES [*]O[C@@H]1O[C@H](COS(=O)(=O)[O-])[C@H](O)[C@H](O[*])[C@H]1O
- H2O (WATER; mnx:WATER), H2O, charge 0, SMILES [H]O[H]
EC numbers: 3.1.6.4 (N-acetylgalactosamine-6-sulfatase)

The same reaction in each source database:
- MetaCyc RXN-11568: [keratan]-galactose 6'-sulfate + H2O => [keratan]-galactose + sulfate + H+
